Ortholog: pyrin domain-containing protein 1
KEGG ortholog K12802
Symbol: PYDC1

Pathways
  NOD-like receptor signaling pathway (map04621)

Genes in model organisms
  Homo sapiens (human): PYDC1

References
  Manji GA et al. PYPAF1, a PYRIN-containing Apaf1-like protein that assembles with ASC and regulates activation of NF-kappa B. J Biol Chem 277:11570-5 (2002) doi:10.1074/jbc.M112208200
